MNXR177952: RXNQT-4193.c

Reaction: a very-long-chain fatty alcohol + Fatty-Acyl-CoA = Wax-Esters + CoA
Not balanced or not checked.
Compounds:
- a very-long-chain fatty alcohol (MNXM2420; metacycM:Very-Long-Chain-Alcohols), C23H47O*, charge 0, SMILES [*]CCCCCCCCCCCCCCCCCCCCCCCO
- Fatty-Acyl-CoA (MNXM729262; seedM:cpd27059), C22H31N7O17P3S*, charge -4, SMILES [*]C(=O)SCCNC(=O)CCNC(=O)[C@H](O)C(C)(C)COP(=O)([O-])OP(=O)([O-])OC[C@H]1O[C@@H](N2C=NC3=C(N)N=CN=C32)[C@H](O)[C@@H]1OP(=O)([O-])[O-]
- Wax-Esters (MNXM722533; seedM:cpd28335), C26H50O2*2, charge 0, SMILES [*]CCCCCCCCCCCCCOC(=O)CCCCCCCCCCCC[*]
- CoA (MNXM727276; chebi:57287), C21H32N7O16P3S, charge -4, SMILES CC(C)(COP(=O)([O-])OP(=O)([O-])OC[C@H]1O[C@@H](N2C=NC3=C2N=CN=C3N)[C@H](O)[C@@H]1OP(=O)([O-])[O-])[C@@H](O)C(=O)NCCC(=O)NCCS
EC numbers: 2.3.1.75 (long-chain-alcohol O-fatty-acyltransferase)

The same reaction in each source database:
- ModelSEED rxn27027 (RXNQT-4193.c): Fatty-Acyl-CoA + Very-Long-Chain-Alcohols = CoA + Wax-Esters
- ModelSEED rxn27028 (RXNQT-4193.r): Fatty-Acyl-CoA + Very-Long-Chain-Alcohols = CoA + Wax-Esters
